EC 3.4.17.24: tubulin-glutamate carboxypeptidase (BRENDA)

Rogowski, K.; van Dijk, J.; Magiera, M.M.; Bosc, C.; Deloulme, J.C.; Bosson, A.; Peris, L.; Gold, N.D.; Lacroix, B.; Bosch Grau, M.; Bec, N.; Larroque, C.; Desagher, S.; Holzer, M.; Andrieux, A.; Moutin, M.J.; Janke, C. A family of protein-deglutamylating enzymes associated with neurodegeneration (2010), Cell, 143, 564-578.
Organisms: Homo sapiens
Protein: AGBL5 (Q8NDL9)
Substrates and products: monoglutamyl alpha-tubulin + H2O <=> alpha-tubulin + L-Glu; monoglutamyl beta-tubulin + H2O <=> beta-tubulin + L-Glu; isoform CCP5 is a deglutamylase that specifically removes branching point glutamates. CCP5 is the only enzyme that is able to remove tubulin-tyrosine ligase-like protein TTLL4-dependent monoglutamylation. CCP5 removes glutamylation not only from tubulin but also from other substrates that are monoglutamylated by TTLL4. Active CCP5 completely removes monoglutamylation and strongly reduces polyglutamylation of tubulin by TTLL6. Only short side chains are removed, and CCP5 does not generate DELTA2-tubulin
Source tissue: HEK-293 cell; U2-OS cell
Names used: AGBL5; CCP5; cytosolic carboxypeptidase-like protein 5

Kimura, Y.; Kurabe, N.; Ikegami, K.; Tsutsumi, K.; Konishi, Y.; Kaplan, O.I.; Kunitomo, H.; Iino, Y.; Blacque, O.E.; Setou, M. Identification of tubulin deglutamylase among Caenorhabditis elegans and mammalian cytosolic carboxypeptidases (CCPs) (2010), J. Biol. Chem., 285, 22936-22941.
Organisms: Caenorhabditis elegans, Mus musculus
Protein: ccpp-6 (Q09296) [Caenorhabditis elegans]; Agbl5 (Q09M02) [Mus musculus]
Substrates and products: CCP5 does not have detyrosinase activity [Mus musculus]
Function: physiological function (loss of ccpp-6 gene function, which encodes one of two cytosolic carboxypeptidases, results in elevated levels of ciliary microtubule polyglutamylation. Overexpression of this gene in ciliated cells decreases polyglutamylation signals) [Caenorhabditis elegans]; physiological function (overexpression of murine CCP5 causes a dramatic loss of microtubule polyglutamylation in cultured mammalian cells. Recombinantly expressed Myc-tagged CCP5 exhibits deglutamylase biochemical activities) [Mus musculus]
Source tissue: ciliary body [Caenorhabditis elegans]
Names used: AGBL5 [Mus musculus]; ccpp-6 [Caenorhabditis elegans]; cytosolic carboxypeptidase 6 [Caenorhabditis elegans]

Berezniuk, I.; Vu, H.; Lyons, P.; Sironi, J.; Xiao, H.; Burd, B.; Setou, M.; Angeletti, R.; Ikegami, K.; Fricker, L. Cytosolic carboxypeptidase 1 is involved in processing alpha- and beta-tubulin (2012), J. Biol. Chem., 287, 6503-6517.
Organisms: Homo sapiens, Mus musculus
Protein: Agbl5 (Q09M02) [Mus musculus]
Substrates and products: detyrosinated alpha-tubulin + H2O -> DELTA2-tubulin + L-glutamate (porcine brain tubulin; product: i.e. tubulin lacking two C-terminal amino acids) [Homo sapiens, Mus musculus]; isoform CCP1 removes Glu residues from the polyglutamyl side chains of porcine brain alpha- and beta-tubulin and also generates a form of alpha-tubulin with two C-terminal Glu residues removed [Homo sapiens, Mus musculus]; polymerized microtubules + H2O -> DELTA2-tubulin + ? (product: i.e. tubulin lacking two C-terminal amino acids) [Homo sapiens, Mus musculus]
Function: physiological function (overexpression or knockdown (8090%) of isoform CCP1 in human embryonic kidney 293T cells does not affect the levels of most intracellular peptides but alters the levels of alpha-tubulin lacking two C-terminal amino acids more than 5fold, suggesting that tubulin processing is the primary function of CCP1) [Homo sapiens]; physiological function (the Purkinje cell degeneration (pcd) mouse has a disruption in the gene encoding cytosolic carboxypeptidase 1. Pcd mutant mouse brain shows hyperglutamylation of both alpha- and beta-tubulin) [Mus musculus]
Names used: CCP1 [Mus musculus]; cytosolic carboxypeptidase 1 [Mus musculus]

Berezniuk, I.; Lyons, P.J.; Sironi, J.J.; Xiao, H.; Setou, M.; Angeletti, R.H.; Ikegami, K.; Fricker, L.D. Cytosolic carboxypeptidase 5 removes alpha- and gamma-linked glutamates from tubulin (2013), J. Biol. Chem., 288, 30445-30453.
Organisms: Mus musculus
Protein: Agbl5 (Q09M02)
Reaction and mechanism: This is a subfamily of enzymes that cleave C-terminal and/or side chain amino acids from tubulins. The dual-specificity enzymes can cleave both alpha- and gamma-linked L-glutamate from tubulins, removing the posttranslationally added polyglutamyl side chains from the C-terminal regions. In addition, the enzyme removes two glutamate residues from the C-terminus of beta-tubulin and detyrosinated alpha-tubulin (from which the C-terminal L-tyrosine has been removed by EC 3.4.17.17, tubulinyl-Tyr carboxypeptidase). The latter is cleaved to delta2-tubulin and further to delta3-tubulin. (enzyme additionally cleaves alpha-linked Glu from the C-terminus of alpha-tubulin and alpha-linked Glu residues from the side chain of alpha- and beta-tubulin)
Substrates and products: beta2b-tubulin + H2O -> ? (product: incubation with isoform CCP5 causes decreases of the peaks corresponding to multi- and monoglutamylated beta2b-tubulin and a dramatic increase of the peak corresponding to beta2b-tubulin without Glu on the side chain); DATAEEEGEMYE(gamma-(E)2)-DDDEESEAQGPK + 2 H2O -> DATAEEEGEMYEDDDEESEAQGPK + 2 L-Glu (synthetic beta3-tubulin-based 24-residue C-terminal peptide with two side chain Glu residues; product: about 30% removal of Glu side chains); DATAEEEGEMYE(gamma-(E)3)-DDDEESEAQGPK + 3 H2O -> DATAEEEGEMYEDDDEESEAQGPK + 3 L-Glu (synthetic beta3-tubulin-based 24-residue C-terminal peptide with three side chain Glu residues); DATAEEEGEMYE(gamma-(E)4)-DDDEESEAQGPK + 4 H2O -> DATAEEEGEMYEDDDEESEAQGPK + 4 L-Glu (synthetic beta3-tubulin-based 24-residue C-terminal peptide with four side chain Glu residues); DATAEEEGEMYE(gamma-E)-DDDEESEAQGPK + H2O -> DATAEEEGEMYEDDDEESEAQGPK + L-Glu (synthetic beta3-tubulin-based 24-residue C-terminal peptide with one side chain Glu residue; product: complete removal of Glu side chain); DELTA2-tubulin + H2O -> DELTA3-tubulin + L-glutamate (i.e. tubulin lacking two C-terminal amino acids; product: i.e. tubulin lacking two C-terminal amino acids); detyrosinated alpha-tubulin + H2O -> DELTA2-tubulin + L-glutamate (product: treatment with isoform CCP5 leads to a decrease in the peak intensities of the multi- as well as monoglutamylated alpha-tubulin forms and an increase in the peak intensity of the form lacking all Glu residues on the side chain); isoform CCP5 removes multiple glutamate residues and the branch point glutamate from the side chains of porcine brain alpha- and beta-tubulin. CCP5 excises C-terminal glutamates from detyrosinated alpha-tubulin. The enzyme also removes multiple glutamate residues from side chains and C-termini of paclitaxel-stabilized microtubules. CCP5 both shortens and removes side chain glutamates from synthetic peptides corresponding to the C-terminal region of beta3-tubulin; polymerized microtubules + H2O -> ? (polymerized microtubules prepared from MDA-MB-231 cells grown on a coverslip. Isoform CCP5 eliminates GT335 signals and diminishes poly(E) signals on polymerized tubulin); tubulin + H2O -> ? (porcine brain tubulin. Isoform CCP5 can process paclitaxel-treated tubulin, and the activity of CCP5 in the presence of paclitaxel is comparable with the activity in the absence of the drug)
Cloning: expression in Sf9 cell
Names used: CCP5; deglutamylase

Pathak, N.; Austin-Tse, C.A.; Liu, Y.; Vasilyev, A.; Drummond, I.A. Cytoplasmic carboxypeptidase 5 regulates tubulin glutamylation and zebrafish cilia formation and function (2014), Mol. Biol. Cell, 25, 1836-1844.
Organisms: Danio rerio
Protein: agbl5 (Q68EI3)
Function: physiological function (isoform ccp5 knockdown increases cilia tubulin glutamylation, induces ciliopathy phenotypes, including axis curvature, hydrocephalus, and pronephric cysts, and disrupts multicilia motility. ccp5 knockdown restores tubulin glutamylation and promotes multicilia assembly in intraflagellar transport-deficient zebrafish)
Source tissue: ciliary body

O'Hagan, R.; Piasecki, B.P.; Silva, M.; Phirke, P.; Nguyen, K.C.; Hall, D.H.; Swoboda, P.; Barr, M.M. The tubulin deglutamylase CCPP-1 regulates the function and stability of sensory cilia in C. elegans (2011), Curr. Biol., 21, 1685-1694 .
Organisms: Caenorhabditis elegans, Mus musculus
Protein: ccpp-1 (O76373) [Caenorhabditis elegans]; Agtpbp1 (Q641K1) [Mus musculus]
Function: malfunction (loss of CCP1 in mice causes cerebellar Purkinje cell degeneration. Neuronal degeneration caused by loss of CCP1 in mammals may represent a novel ciliopathy in which cilia are formed but not maintained, depriving the cell of cilia-based signal transduction) [Mus musculus]; physiological function (CCPP-1 acts as a tubulin deglutamylase that regulates the localization and velocity of kinesin motors, and the structural integrity of microtubules in sensory cilia of a multicellular, living animal) [Mus musculus]; physiological function (the enzyme regulates the ciliary localization of the kinesin-3 KLP-6 and the polycystin PKD-2 in male-specific sensory neurons in Caenorhabditis elegans. CCPP-1 activity is required for ciliary maintenance but not ciliogenesi) [Caenorhabditis elegans]
Localisation: cytosol [Mus musculus, Caenorhabditis elegans]
Names used: CCP1 [Mus musculus]; CCPP-1 [Caenorhabditis elegans]; cytosolic carboxypeptidase CCP1 [Mus musculus]

Kalinina, E.; Biswas, R.; Berezniuk, I.; Hermoso, A.; Aviles, F.X.; Fricker, L.D. A novel subfamily of mouse cytosolic carboxypeptidases (2007), FASEB J., 21, 836-850 .
Organisms: Mus musculus
Protein: Agbl5 (Q09M02)
Localisation: cytosol (the enzyme exhibits a cytosolic distribution, with a slight accumulation of CCP5 in the nucleus); nucleus (the enzyme exhibits a cytosolic distribution, with a slight accumulation of CCP5 in the nucleus)
Source tissue: brain; brain (moderate activity); cerebellum (CCP5 mRNA shows a slight enrichment in the cerebellum and olfactory bulb and in a region near the paraventricular thalamic nucleus); eye (moderate activity); hypophysis (moderate activity); juxtaglomerular cell (low level); kidney (moderate activity); CCP5 mRNA is not detectable in the Purkinje cells; olfactory bulb (CCP5 mRNA shows a slight enrichment in the cerebellum and olfactory bulb and in a region near the paraventricular thalamic nucleus)
Molecular weight: 90000 Da
Names used: CCP5

Wu, H.Y.; Rong, Y.; Correia, K.; Min, J.; Morgan, J.I. Comparison of the enzymatic and functional properties of three cytosolic carboxypeptidase family members (2015), J. Biol. Chem., 290, 1222-1232 .
Organisms: Mus musculus
Protein: Agtpbp1 (Q641K1)
Substrates and products: biotin-Glu-Glu + H2O -> ? (Nna1 can metabolized substrates with two or more glutamate residues. It is more active against longer chain substrates); biotin-Glu-Glu-Glu + H2O -> ? (Nna1 can metabolized substrates with two or more glutamate residues. It is more active against longer chain substrates); biotin-Glu-Glu-Glu-Glu + H2O -> ? (Nna1 can metabolized substrates with two or more glutamate residues. It is more active against longer chain substrates); biotin-Glu-Glu-Glu-Glu-Glu + H2O -> ? (Nna1 can metabolized substrates with two or more glutamate residues. It is more active against longer chain substrates); biotin-Glu-Glu-Glu-Gly-Glu-Glu + H2O -> ? (Nna1 can metabolized substrates with two or more glutamate residues. It is more active against longer chain substrates); biotin-Glu-Glu-Gly-Glu-Glu-Glu + H2O -> ? (Nna1 can metabolized substrates with two or more glutamate residues. It is more active against longer chain substrates); tubulin-polyglutamate + H2O -> ? (the enzyme (Nna1) metabolizes the polyglutamate side chain of tubulin. It removes the C-terminal glutamate from substrates with two or more glutamates. The enzyme exhibits a monoglutamase activity when aspartic acid precedes a single glutamate)
KM: 0.074 mM for biotin-Glu-Glu-Glu-Gly-Glu-Glu (pH 7.4, 37°C); 0.076 mM for biotin-Glu-Glu-Gly-Glu-Glu-Glu (pH 7.4, 37°C); 0.15 mM for biotin-Glu-Glu (pH 7.4, 37°C); 0.18 mM for biotin-Glu-Glu-Glu (pH 7.4, 37°C)
kcat: 36.9 s-1 for biotin-Glu-Glu (pH 7.4, 37°C); 94.7 s-1 for biotin-Glu-Glu-Glu-Gly-Glu-Glu (pH 7.4, 37°C); 195.1 s-1 for biotin-Glu-Glu-Gly-Glu-Glu-Glu (pH 7.4, 37°C); 257.6 s-1 for biotin-Glu-Glu-Glu (pH 7.4, 37°C)
kcat/KM: the enzyme (Nna1) exhibits higher kcat/Km when substrates contain nearby acidic amino acids; 250 mM-1 s-1 for biotin-Glu-Glu (pH 7.4, 37°C); 1280 mM-1 s-1 for biotin-Glu-Glu-Glu-Gly-Glu-Glu (pH 7.4, 37°C); 1430 mM-1 s-1 for biotin-Glu-Glu-Glu (pH 7.4, 37°C); 1570 mM-1 s-1 for biotin-Glu-Glu-Gly-Glu-Glu-Glu (pH 7.4, 37°C)
Function: physiological function (the C-terminal regions of tubulins undergo multiple forms of post-translational modifications, which, in addition to polyglutamylation, include removal and addition of a C-terminal tyrosine residue, addition and trimming of polyglycine side chains, and proteolytic processing to yield DELTA2 tubulin. The enzyme (Nna1) is involved in several of these processes, as it not only removes polyglutamate chains from tubulin, but also cleaves synthetic substrates that mimic the detyrosinated and DELTA2 forms of the C terminus of alpha-tubulin the enzyme is involved in the posttranslational process of polyglutamylation, where they catalyze the removal of polyglutamate side chains)
Localisation: cytosol
Names used: CCP1; Nna1

Tanco, S.; Tort, O.; Demol, H.; Aviles, F.X.; Gevaert, K.; Van Damme, P.; Lorenzo, J. C-terminomics screen for natural substrates of cytosolic carboxypeptidase 1 reveals processing of acidic protein C termini (2015), Mol. Cell. Proteomics, 14, 177-190 .
Organisms: Homo sapiens
Protein: AGTPBP1 (Q9UPW5)
Substrates and products: CCP1 processes both glutamates as well as C-terminal aspartates; [40S ribosomal protein S9]-KNAKKGQGGAGAGDDEEED + H2O -> [40S ribosomal protein S9]-KNAKKGQGGAGAGDD + Glu-Glu-Glu-Asp; [40S ribosomal protein S9]-KNAKKGQGGAGAGDDEEED + H2O -> [40S ribosomal protein S9]-KNAKKGQGGAGAGDDE + Glu-Glu-Asp; [alpha-tubulin 1A/1B]-EDMAALEKDYEEVGVDSVEGEGEEEGEE + H2O -> [alpha-tubulin 1A/1B]-EDMAALEKDYEEVGVDSVEGEGEEEG + Glu-Glu (in the case of alpha-tubulin, it is considered that CCP1 uses as substrate the pool of detyrosinated tubulin naturally present in the cell); [alpha-tubulin 1C]-EDMAALEKDYEEVGADSADGEDEGEE + H2O -> [alpha-tubulin 1C]-EDMAALEKDYEEVGADSADGEDEG + Glu-Glu (in the case of alpha-tubulin, it is considered that CCP1 uses as substrate the pool of detyrosinated tubulin naturally present in the cell); [eukaryotic translation initiation factor 4H]-EEVVQKEQE + H2O -> [eukaryotic translation initiation factor 4H]-EEVVQKEQ + Glu; [high mobility group protein B1]-EEEEDEEDEEDEEEEEDEEDEDEEEDDDDE + H2O -> [high mobility group protein B1] + EEEEDEEDEEDEEEEEDEEDEDEEEDDDDE; [high mobility group protein B2]-EDEEEEEEEEDEDEEEEDEDEE + H2O -> [high mobility group protein B2] + EDEEEEEEEEDEDEEEEDEDEE; [high mobility group protein B3]-KKVEEEDEEEEEEEEEEEEEEDE + H2O -> [high mobility group protein B3]-KKVEEED + EEEEEEEEEEEEEEDE; [high mobility group protein B3]-KKVEEEDEEEEEEEEEEEEEEDE + H2O -> [high mobility group protein B3]-KKVEEEDE + EEEEEEEEEEEEEDE; [myosin light chain kinase 1/telokinc]-EEEEEE + H2O -> [myosin light chain kinase 1/telokinc] + EEEEEE; [stathmin]-KNKESKDPADETEAD + H2O -> [stathmin]-KNKESKDPADETEA + Asp; [TRAF-type zinc finger domain-containing protein]-TAKAKPSKQQGAGDAEEEEEE + H2O -> [TRAF-type zinc finger domain-containing protein]-TAKAKPSKQQGAGDA + Glu-Glu-Glu-Glu-Glu-Glu
Function: physiological function (CCP1-mediated shortening of acidic protein tails might regulate protein-protein and protein-DNA interactions)
pH optimum: 6.8 (assay at)
Temperature optimum: 37 °C (assay at)
Names used: CCP1; cytosolic carboxypeptidase 1